EC 5.3.1.5: xylose isomerase (BRENDA) (part 3 of 5)
Reaction: D-xylopyranose = D-xylulose

Hanson, B.L.; Langan, P.; Katz, A.K.; Li, X.; Harp, J.M.; Glusker, J.P.; Schoenborn, B.P.; Bunick, G.J. A preliminary time-of-flight neutron diffraction study of Streptomyces rubiginosus D-xylose isomerase (2004), Acta Crystallogr. Sect. D, 60, 241-249.
Organisms: Streptomyces rubiginosus
Subunits: tetramer (neutron diffraction)
Molecular weight: 160000 Da (neutron diffraction)
Names used: D-xylose isomerase; XI

Joo, G.J.; Shin, J.H.; Heo, G.Y.; Kwak, Y.Y.; Choi, J.H.; Rhee, I.K. Purification and characterization of a thermostable xylose (glucose) isomerase from Streptomyces chibaensis J-59 (2001), Agric. Chem. Biotechnol., 44, 113-118.
Organisms: Streptomyces corchorusii, Streptomyces corchorusii J-59
Substrates and products: D-Glucose -> D-Fructose [Streptomyces corchorusii, Streptomyces corchorusii J-59]
Metals and ions: Co2+ (required for activity) [Streptomyces corchorusii]; Mg2+ (required for activity, most effective cation) [Streptomyces corchorusii]; Mn2+ (required for activity) [Streptomyces corchorusii]
Inhibitors (-): Ag+ [Streptomyces corchorusii]; Ca2+ (no inhibitory effect) [Streptomyces corchorusii]; Cu2+ [Streptomyces corchorusii]; Hg2+ [Streptomyces corchorusii]
KM: 83 mM for D-glucose [Streptomyces corchorusii]
kcat: 30.72 s-1 for D-glucose [Streptomyces corchorusii]
Specific activity: 40.9 µmol/min/mg [Streptomyces corchorusii]
Subunits: tetramer (alpha4, 4 * 44000, SDS-PAGE, gel filtration) [Streptomyces corchorusii]
Molecular weight: 44000 Da (SDS-PAGE, monomer) [Streptomyces corchorusii]; 180000 Da (gel filtration) [Streptomyces corchorusii]
pH optimum: 7.5 [Streptomyces corchorusii]
Temperature optimum: 85 °C [Streptomyces corchorusii]
Thermal stability: 70 °C (in the presence of CO2+, cell-free xylose isomerase retains 100% activity without loss of activity for 7 days) [Streptomyces corchorusii]; 85 °C (in the presence of CO2+, cell-free xylose isomerase retains 50% residual activity for 13.5 h) [Streptomyces corchorusii]; 90 °C (in the presence of CO2+, cell-free xylose isomerase retains 50% residual activity for 126 min) [Streptomyces corchorusii]
Purification: to homogeneity [Streptomyces corchorusii]
Names used: xylose (glucose) isomerase [Streptomyces corchorusii]

Park, J.H.; Batt, C.A. Restoration of a defective Lactococcus lactis xylose isomerase (2004), Appl. Environ. Microbiol., 70, 4318-4325.
Organisms: Lactococcus lactis, Lactococcus lactis 210 (Xyl-), Lactococcus lactis IO-1 (Xyl+)
Natural substrates and products: D-Xylose -> D-Xylulose [Lactococcus lactis, Lactococcus lactis IO-1 (Xyl+), Lactococcus lactis 210 (Xyl-)]
KM: 2.25 mM for D-xylose (wild-type) [Lactococcus lactis]; 3.46 mM for D-xylose (mutant R202M/Y218D/V275A) [Lactococcus lactis]; 4.4 mM for D-xylose (mutant S388T/K407E) [Lactococcus lactis]
kcat: 124 s-1 for D-xylose (mutant S388T/K407E) [Lactococcus lactis]; 142 s-1 for D-xylose (mutant R202M/Y218D/V275A) [Lactococcus lactis]; 184 s-1 for D-xylose (wild-type) [Lactococcus lactis]
Variants: E407K (2% of strain IO-1 wild-type activity) [Lactococcus lactis]; K407E (92% of wild-type activity) [Lactococcus lactis]; R202M (9% of strain IO-1 wild-type activity) [Lactococcus lactis]; R202M/V275A (26% of strain IO-1 wild-type activity) [Lactococcus lactis]; R202M/Y218D (9% of strain IO-1 wild-type activity) [Lactococcus lactis]; R202M/Y218D/V275A (62% of strain IO-1 wild-type activity and soluble) [Lactococcus lactis]; S247A (97% of wild-type activity) [Lactococcus lactis]; S247A/K407E (79% of wild-type activity) [Lactococcus lactis]; S247A/S388T (27% of wild-type activity) [Lactococcus lactis]; S388T (insoluble and 8% of wild-type activity) [Lactococcus lactis]; S388T/K407E (soluble and 50% of wild-type activity) [Lactococcus lactis]; T388S (11% of strain IO-1 wild-type activity) [Lactococcus lactis]; Y218D (14% of strain IO-1 wild-type activity) [Lactococcus lactis]; Y218D/V275A (24% of strain IO-1 wild-type activity) [Lactococcus lactis]; Y275A (24% of strain IO-1 wild-type activity) [Lactococcus lactis]
Molecular weight: 49000 Da (SDS-PAGE) [Lactococcus lactis]; 49700 Da (calculated from amino acid sequence) [Lactococcus lactis]
Temperature optimum: 65 °C [Lactococcus lactis]
Temperature range: 74 °C (activity decreases dramatically above 74°C) [Lactococcus lactis]
Cloning: expression in Escherichia coli [Lactococcus lactis]
Purification: purified enzyme is insoluble and inactive [Lactococcus lactis]; purified enzyme is soluble [Lactococcus lactis]
Names used: XI [Lactococcus lactis]; xylose isomerase [Lactococcus lactis]

Fenn, T.D.; Ringe, D.; Petsko, G.A. Xylose isomerase in substrate and inhibitor michaelis states: atomic resolution studies of a metal-mediated hydride shift (2004), Biochemistry, 43, 6464-6474.
Organisms: Streptomyces olivochromogenes
Protein: xylA (P15587)
Natural substrates and products: D-Xylose <=> D-Xylulose
Substrates and products: D-Glucose <=> D-Fructose
Metals and ions: Mn2+ (essential for activity, there are two manganese atoms visible in the atomic resolution study)
Inhibitors (-): EDTA (inactivates the enzyme); xylitol
Cloning: expression in Escherichia coli HB101
Names used: xylose isomerase

Santa, H.; Kammonen, J.; Lehtonen, O.; Karimaki, J.; Pastinen, O.; Leisola, M.; Turunen, O. Stochastic boundary molecular dynamics simulation of L-ribose in the active site of Actinoplanes missouriensis xylose isomerase and its Val135Asn mutant with improved reaction rate (2005), Biochim. Biophys. Acta, 1749, 65-73.
Organisms: Actinoplanes missouriensis
Protein: xylA (P12851)
Natural substrates and products: D-Xylose -> D-Xylulose
Substrates and products: D-Glucose -> D-Fructose; D-ribose <=> D-ribulose; D-ribose <=> L-arabinose; L-arabinose <=> D-ribose; L-arabinose <=> D-ribulose; L-ribose -> L-ribulose
KM: 244 mM for D-glucose (mutant V135N); 438 mM for L-ribose (mutant V135N); 713 mM for D-glucose (wild-type); 1312 mM for L-ribose (wild-type)
kcat: 0.0226 s-1 for L-ribose (mutant V135N); 0.0252 s-1 for L-ribose (wild-type); 3.47 s-1 for D-glucose (mutant V135N); 26.3 s-1 for D-glucose (wild-type)
Variants: V135N (no effect on the reaction with D-xylose and L-arabinose, reaction efficiency with L-ribose is increased 2-4fold, reaction with D-glucose is impaired)
Cloning: expression in Escherichia coli
Purification: recombinant enzyme, by heat precipitation and cation exchange, proteins were 95% pure when estimated in SDS-PAGE
Names used: XI; xylose isomerase

Vilonen, K.M.; Vuolanto, A.; Jokela, J.; Leisola, M.S.; Krause, A.O. Enhanced glucose to fructose conversion in acetone with xylose isomerase stabilized by crystallization and cross-linking (2004), Biotechnol. Prog., 20, 1555-1560.
Organisms: Streptomyces rubiginosus
Substrates and products: D-Glucose <=> D-Fructose
Organic solvents: Acetone (70-80% of cross-linked crystalline xylose isomerase activity is left after incubation for 24 h at 50°C in buffer solutions (pH 7.2) containing 10-90% acetone. Soluble xylose isomerase is considerably less stable in acetone-containing solutions. The addition of acetone enhances the production of fructose from glucose by enhancing the reaction rate and shifting the equilibrium toward fructose. However, xylose isomerase must be in the form of cross-linked crystals for maximal activity and stability); Ethanol (in buffer containing 50% ethanol only 2% of the initial cross-linked crystalline xylose isomerase activity is retained after 24 h at 50°C. Soluble xylose isomerase is considerably less stable in ethanol-containing solutions); Methanol (cross-linked crystalline xylose isomerase is inactivated in 24 h at 50°C even more in maleate buffer containing 50% methanol); Pyridine (cross-linked crystalline xylose isomerase is inactivated in 24 h at 50°C even more in maleate buffer containing 10% pyridine)
Application: nutrition (high fructose corn syrups)
Names used: glucose isomerase; XI; xylose isomerase

Epting, K.L.; Vieille, C.; Zeikus, J.G.; Kelly, R.M. Influence of divalent cations on the structural thermostability and thermal inactivation kinetics of class II xylose isomerases (2005), FEBS J., 272, 1454-1464.
Organisms: Bacillus licheniformis, Escherichia coli, Thermoanaerobacterium thermosulfurigenes, Thermotoga neapolitana
Natural substrates and products: D-Xylose -> D-Xylulose [Escherichia coli, Bacillus licheniformis, Thermotoga neapolitana, Thermoanaerobacterium thermosulfurigenes]
Substrates and products: D-Glucose -> D-Fructose [Escherichia coli, Bacillus licheniformis, Thermotoga neapolitana]; glucose -> fructose [Thermoanaerobacterium thermosulfurigenes]
Metals and ions: Co2+ (XI is substantially structurally stabilized in the presence of CO2+) [Escherichia coli, Bacillus licheniformis, Thermoanaerobacterium thermosulfurigenes]; Mg2+ (XI is to a lesser extent structurally stabilized in the presence of Mg2+) [Escherichia coli, Bacillus licheniformis, Thermoanaerobacterium thermosulfurigenes]; Mn2+ (XI is substantially structurally stabilized in the presence of Mn2+) [Escherichia coli, Bacillus licheniformis, Thermoanaerobacterium thermosulfurigenes]
Variants: D309K (no activity, Tm of 95.5°C in the presence of 5 mM Mg2+ and 0.5 mM Co2+) [Thermotoga neapolitana]; E232K (no activity, Tm of 100.7°C in the presence of 5 mM Mg2+ and 0.5 mM Co2+) [Thermotoga neapolitana]; E232K/D309K (no activity, Tm of 96.5°C in the presence of 5 mM Mg2+ and 0.5 mM Co2+) [Thermotoga neapolitana]
Subunits: trimer [Thermotoga neapolitana]
Molecular weight: 50000 Da (SDS-PAGE) [Thermotoga neapolitana]
Thermal stability: Tm: 50.3°C (apoenzyme), 53.3°C (in the presence of 5 microM Mg2+), 73.4°C (in the presence of 5 microM Co2+), 73.6°C (in the presence of 5 microM Mn2+) [Bacillus licheniformis]; Tm: 50.8°C (apoenzyme), 56.2°C (in the presence of 5 microM Mg2+), 56.2°C (in the presence of 5 microM Co2+), 57.3°C (in the presence of 5 microM Mn2+) [Escherichia coli]; Tm: 64.1°C (apoenzyme), 83.0°C (in the presence of 5 microM Mg2+), 86.0°C (in the presence of 5 microM Co2+), 86.1°C (in the presence of 5 microM Mn2+) [Thermoanaerobacterium thermosulfurigenes]; Tm: 96.4°C (apoenzyme), 97.6°C (in the presence of 5 microM Mg2+), 97.5°C (in the presence of 5 microM Co2+), 96.9°C (in the presence of 5 microM Mn2+), 100.4°C (in the presence of 5 mM Mg2+), 100.0°C (in the presence of 5 mM Co2+), 100.5°C (in the presence of 5 mM Mn2+), 100.9°C (in the presence of 5 mM Ni2+), 100.5°C (in the presence of 5 mM Ca2+), half-lives: 83.2 min in the presence of 2 mM Mn2+ at 99°C, 6.9 min in the presence of 2 mM Mn2+ at 102°C, 4.2 min in the presence of 2 mM Mn2+ at 104°C, 2.3 min in the presence of 2 mM Mn2+ at 106°C, 59.5 min in the presence of 2 mM Co2+ at 96°C, 14 min in the presence of 2 mM Co2+ at 99°C, 5.8 min in the presence of 2 mM Co2+ at 102°C, 2.9 min in the presence of 2 mM Co2+ at 104°C, 12 min in the presence of 2 mM Mg2+ at 92°C, 2.3 min in the presence of 2 mM Mg2+ at 96°C, 1.9 min in the presence of 2 mM Mg2+ at 99°C, 1.3 min in the presence of 2 mM Mg2+ at 102°C, 30 min in the absence of metal ions at 87°C, 11.3 min in the absence of metal ions at 90°C, 7.5 min in the presence of 5 mM Mg2+ and 0.5 mM Co2+ at 100°C, 3.0 min in the presence of 0.5 mM Co2+ at 100°C [Thermotoga neapolitana]
Cloning: expression in Escherichia coli BL21(DE3) [Thermotoga neapolitana]; expression in Escherichia coli HB101 [Bacillus licheniformis, Thermoanaerobacterium thermosulfurigenes]; expression in Escherichia coli JM105 [Escherichia coli]
Names used: XI [Escherichia coli, Bacillus licheniformis, Thermotoga neapolitana, Thermoanaerobacterium thermosulfurigenes]; xylose isomerase [Escherichia coli, Bacillus licheniformis, Thermotoga neapolitana, Thermoanaerobacterium thermosulfurigenes]

Voronovsky, A.Y.; Ryabova, O.B.; Verba, O.V.; Ishchuk, O.P.; Dmytruk, K.V.; Sibirny, A.A. Expression of xylA genes encoding xylose isomerases from Escherichia coli and Streptomyces coelicolor in the methylotrophic yeast Hansenula polymorpha (2005), FEMS Yeast Res., 5, 1055-1062.
Organisms: Escherichia coli, Streptomyces coelicolor
Protein: recombinant enzyme from Hansenula polymorpha transformants [Escherichia coli, Streptomyces coelicolor]
Natural substrates and products: D-Xylose -> D-Xylulose [Escherichia coli, Streptomyces coelicolor]
Substrates and products: D-fructose <=> D-glucose [Escherichia coli, Streptomyces coelicolor]
Specific activity: 0.012 µmol/min/mg (transformant delta-xyl1No.4(pEc)No.2b) [Escherichia coli]; 0.013 µmol/min/mg (transformant delta-xyl1No.4(pEc)No.2a) [Escherichia coli]; 0.014 µmol/min/mg (transformant delta-xyl1No.4(pScoel)No.4) [Streptomyces coelicolor]; 0.015 µmol/min/mg (transformant delta-xyl1No.4(pScoel)No.12) [Streptomyces coelicolor]; 0.065 µmol/min/mg (Escherichia coli wild-type) [Escherichia coli]
Molecular weight: 46000 Da (SDS-PAGE) [Escherichia coli, Streptomyces coelicolor]
Cloning: expression in the yeast Hansenula polymorpha [Escherichia coli, Streptomyces coelicolor]
Names used: xylose isomerase [Escherichia coli, Streptomyces coelicolor]

Kuyper, M.; Hartog, M.M.P.; Toirkens, M.J.; Almering, M.J.H.; Winkler, A.A.; van Dijken, J.P.; Pronk, J.T. Metabolic engineering of a xylose-isomerase-expressing Saccharomyces cerevisiae strain for rapid anaerobic xylose fermentation (2005), FEMS Yeast Res., 5, 399-409.
Organisms: Piromyces sp.
Protein: recombinant enzyme, expressed in Saccharomyces cerevisiae
Natural substrates and products: D-Xylose -> D-Xylulose
Cloning: expression in Saccharomyces cerevisiae
Application: synthesis (higher rates of xylose utilization by further improved strains make alcoholic fermentation of hemicellulose fractions of plant biomass a realistic enterprise)
Names used: XI; xylose isomerase

Joo, G.J.; Shin, S.; Heo, G.Y.; Kim, Y.M.; Rhee, I.K. Molecular cloning and expression of a thermostable xylose (glucose) isomerase gene, xylA, from Streptomyces chibaensis J-59 (2005), J. Microbiol., 43, 34-37.
Organisms: Streptomyces corchorusii, Streptomyces corchorusii J-59
Natural substrates and products: D-Glucose -> D-Fructose [Streptomyces corchorusii, Streptomyces corchorusii J-59]; D-Xylose -> D-Xylulose [Streptomyces corchorusii, Streptomyces corchorusii J-59]
Molecular weight: 42990 Da (calculated from amino acid sequence) [Streptomyces corchorusii]; 45000 Da (SDS-PAGE) [Streptomyces corchorusii]
Temperature optimum: 85 °C [Streptomyces corchorusii]
Thermal stability: 90 °C (after 1 h incubation the recombinant and the wild-type enzymes retain 25 and 34% of their activity, respectively) [Streptomyces corchorusii]
Cloning: expression in Escherichia coli [Streptomyces corchorusii]
Application: nutrition (industrial manufacture of high-fructose corn syrups) [Streptomyces corchorusii]
Names used: D-xylose ketol-isomerase [Streptomyces corchorusii]; xylose (glucose) isomerase [Streptomyces corchorusii]

Karimaki, J.; Parkkinen, T.; Santa, H.; Pastinen, O.; Leisola, M.; Rouvinen, J.; Turunen, O. Engineering the substrate specificity of xylose isomerase (2004), Protein Eng. Des. Sel., 17, 861-869.
Organisms: Actinoplanes missouriensis, Streptomyces rubiginosus
Protein: xylA (P24300) [Streptomyces rubiginosus]
Natural substrates and products: D-Xylose -> D-Xylulose [Actinoplanes missouriensis, Streptomyces rubiginosus]
Substrates and products: D-Glucose -> D-Fructose [Actinoplanes missouriensis, Streptomyces rubiginosus]; L-arabinose <=> L-ribulose [Actinoplanes missouriensis]; L-arabinose <=> L-ribulose (low reaction efficiency) [Streptomyces rubiginosus]; L-ribose -> ? (no increased reaction rate observed for mutant F26W) [Actinoplanes missouriensis]
KM: 900 mM for L-arabinose (mutant Q256D) [Actinoplanes missouriensis]; 1400 mM for L-arabinose (mutant F26W) [Actinoplanes missouriensis]; 1500 mM for L-arabinose (wild-type) [Actinoplanes missouriensis]; 1600 mM for D-glucose (mutant F26W) [Actinoplanes missouriensis]; 1900 mM for D-glucose (wild-type) [Actinoplanes missouriensis]
kcat: 0.1 s-1 for L-arabinose (wild-type) [Actinoplanes missouriensis]; 0.155 s-1 for L-arabinose (mutant F26W) [Actinoplanes missouriensis]; 0.158 s-1 for L-arabinose (mutant Q256D) [Actinoplanes missouriensis]; 20.5 s-1 for D-glucose (mutant F26W) [Actinoplanes missouriensis]; 25.3 s-1 for D-glucose (wild-type) [Actinoplanes missouriensis]
Variants: F26W (catalytic efficiency with L-arabinose is increased 2fold) [Actinoplanes missouriensis]; Q256D (catalytic efficiency with L-arabinose is increased 3fold, reaction rate with L-ribose is increased 6fold) [Actinoplanes missouriensis]
Subunits: tetramer (alpha4, crystal structure analysis) [Streptomyces rubiginosus]
pH optimum: 7.6 [Actinoplanes missouriensis]
Temperature optimum: 75-80°C for mutant F26W [Actinoplanes missouriensis]
Thermal stability: 65 °C (mutant Q256D remains fully active for 60 min at 65°C, whereas the activity is rapidly lost at 80°C) [Actinoplanes missouriensis]; 75 °C (wild-type enzyme remains fully active for 60 min at 75°C) [Actinoplanes missouriensis]; 80 °C (mutant F26W remains fully active for 60 min at 80°C) [Actinoplanes missouriensis]
Cloning: expression in Escherichia coli [Actinoplanes missouriensis]
Names used: XI [Actinoplanes missouriensis, Streptomyces rubiginosus]; xylose isomerase [Actinoplanes missouriensis, Streptomyces rubiginosus]

Karhumaa, K.; Hahn-Haegerdal, B.; Gorwa-Grauslund, M.F. Investigation of limiting metabolic steps in the utilization of xylose by recombinant Saccharomyces cerevisiae using metabolic engineering (2005), Yeast, 22, 359-368.
Organisms: Saccharomyces cerevisiae
Protein: designed strain TMB 3045, carrying the XI gene from Thermus thermophilus; strain TMB 3050, derived from strain TMB 3045, which carries the XI gene from Thermus thermophilus
Natural substrates and products: D-Xylose -> D-Xylulose
Substrates and products: D-Glucose -> D-Fructose; D-Xylose -> D-Xylulose (strain 3045 does not grow on xylose)
Specific activity: 0.006 µmol/min/mg (with D-glucose as substrate); 0.008 µmol/min/mg (with D-glucose as substrate); 0.017 µmol/min/mg (with D-xylose as substrate)
Cloning: expression in Escherichia coli (DH5-alpha) and Saccharomyces cerevisiae
Names used: XI

van Maris, A.J.; Winkler, A.A.; Kuyper, M.; de Laat, W.T.; van Dijken, J.P.; Pronk, J.T. Development of efficient xylose fermentation in Saccharomyces cerevisiae: xylose isomerase as a key component (2007), Adv. Biochem. Eng. Biotechnol., 108, 179-204.
Organisms: no activity in Saccharomyces cerevisiae, Piromyces sp., Thermus thermophilus
Protein: source of xylose isomerase gene, a phylogenetic tree of the diversity of xylose isomerase genes is given - based on GenBank database [Piromyces sp., Thermus thermophilus]
Natural substrates and products: D-Xylose <=> D-Xylulose [Thermus thermophilus, Piromyces sp.]
Substrates and products: D-Glucose <=> D-Fructose [Thermus thermophilus, Piromyces sp.]
Metals and ions: Co2+ (depends on the origin of the enzyme) [Thermus thermophilus, Piromyces sp.]; Mg2+ (depends on the origin of the enzyme) [Thermus thermophilus, Piromyces sp.]; Mn2+ (depends on the origin of the enzyme) [Thermus thermophilus, Piromyces sp.]
Specific activity: measurement of the degradation of xylose and glucose [Thermus thermophilus, Piromyces sp.]; measurement of the production of ethanol, glycerol, organic acids, xylitol, CO2 [Thermus thermophilus, Piromyces sp.]; strain is cultivated under aerobic and anaerobic conditions [Thermus thermophilus]; strains are cultivated under aerobic and anaerobic conditions [Piromyces sp.]; 0.017 µmol/min/mg (Saccharomyces cerevisiae overexprssing five own enzymes of pentose phosphate pathway, deletion of an unspecific aldose reductase, overexpressing xylose isomerase from Piromyces sp., 30°C) [Piromyces sp.]; 0.04 µmol/min/mg (Saccharomyces cerevisiae overexpressing xylose isomerase from Thermus thermophilus, 30°C) [Thermus thermophilus]; 1 µmol/min/mg (Saccharomyces cerevisiae overexpressing xylose isomerase from Thermus thermophilus, 85°C) [Thermus thermophilus]; 1.1 µmol/min/mg (Saccharomyces cerevisiae overexprssing xylose isomerase from Piromyces sp., 30°C) [Piromyces sp.]; 1.1 µmol/min/mg (Saccharomyces cerevisiae strain CEN.PK overexprssing xylose isomerase (xylA gene) from Piromyces sp., TPI1 promoter, 30°C) [Piromyces sp.]
Variants: Saccharomyces cerevisiae: five enzymes of non-oxidative pentose-phosphate-pathway are induced, a non-specific aldose reductase is deleted [Thermus thermophilus]; Saccharomyces cerevisiae: five enzymes of non-oxidative pentose-phosphate-pathway are induced, a unspecific aldose reductase is deleted [Piromyces sp.]
Temperature range: 60-80 °C [Thermus thermophilus, Piromyces sp.]
Cloning: Saccharomyces cerevisiae is transformed with a gene encoding xylose isomerase (Thermus thermophilus) [Thermus thermophilus]; Saccharomyces cerevisiae is transformed with a gene encoding xylose isomerase originating from Piromyces sp. [Piromyces sp.]
Application: energy production (engineering of Saccharomyces cerevisiae for alcoholic fermentation of D-xylose) [Thermus thermophilus]; energy production (engineering Saccharomyces cerevisiae for alcoholic fermentation of D-xylose) [Piromyces sp.]
Names used: D-xylose ketol isomerase [Thermus thermophilus, Piromyces sp.]; xylose isomerase [Thermus thermophilus, no activity in Saccharomyces cerevisiae, Piromyces sp.]

Sapunova, L.I.; Lobanok, A.G.; Kazakevich, I.O.; Shlyakhotko, E.A.; Evtushenkov, A.N. Biosynthetic features and properties of xylose isomerases from Arthrobacter nicotianae, Escherichia coli, and Erwinia carotovora subsp. atroseptica (2006), Appl. Biochem. Microbiol., 42, 246-251.
Organisms: Escherichia coli, Escherichia coli HB101xylA, Glutamicibacter nicotianae, Glutamicibacter nicotianae BIM B-5, Pectobacterium atrosepticum, Pectobacterium atrosepticum jn42xylA
Natural substrates and products: D-Xylose <=> D-Xylulose [Escherichia coli, Glutamicibacter nicotianae, Pectobacterium atrosepticum, Glutamicibacter nicotianae BIM B-5, Escherichia coli HB101xylA, Pectobacterium atrosepticum jn42xylA]
Substrates and products: D-glucose -> ? (lower efficiency) [Escherichia coli, Glutamicibacter nicotianae, Pectobacterium atrosepticum, Glutamicibacter nicotianae BIM B-5, Escherichia coli HB101xylA, Pectobacterium atrosepticum jn42xylA]; D-Ribose -> ? (weak effects) [Escherichia coli, Glutamicibacter nicotianae, Pectobacterium atrosepticum, Glutamicibacter nicotianae BIM B-5, Escherichia coli HB101xylA, Pectobacterium atrosepticum jn42xylA]; L-Arabinose -> ? (weak effects) [Escherichia coli, Glutamicibacter nicotianae, Pectobacterium atrosepticum, Glutamicibacter nicotianae BIM B-5, Escherichia coli HB101xylA, Pectobacterium atrosepticum jn42xylA]
Activators (+): D-glucose (if D-xylose is the carbon source D-glucose supplementation stimulates formation of xylose isomerase) [Glutamicibacter nicotianae]; sucrose [Glutamicibacter nicotianae]; xylitol [Escherichia coli, Glutamicibacter nicotianae]
Inhibitors (-): D-glucose (suppressed enzyme synthesis by increased content from 0.1 to 1.5%, productivity maxima at 0.1%, if D-xylose is the carbon source: D-glucose supplementation suppresses formation of xylose isomerase) [Escherichia coli]; D-glucose (suppressed enzyme synthesis by increased D-glucose content from 0.1 to 1.5%, productivity maxima at 1.0%) [Glutamicibacter nicotianae]; D-glucose (suppressed enzyme synthesis by increased D-glucose content from 0.1 to 1.5%, productivity maxima at 0.1% D-glucose, if D-xylose is the carbon source D-glucose supplementation suppresses formation of xylose isomerase) [Pectobacterium atrosepticum]
Specific activity: 0.22 µmol/min/mg (enzyme production in the presence of D-glucose) [Escherichia coli]; 0.46 µmol/min/mg (crude extract) [Pectobacterium atrosepticum]; 0.46 µmol/min/mg (enzyme production in the presence of D-xylose) [Escherichia coli]; 0.47 µmol/min/mg (enzyme production in the presence of D-xylose) [Glutamicibacter nicotianae]; 0.71 µmol/min/mg (enzyme production in the presence of D-xylose) [Pectobacterium atrosepticum]; 0.73 µmol/min/mg (enzyme production in the presence of sucrose) [Glutamicibacter nicotianae]; 0.81 µmol/min/mg (enzyme production in the presence of D-glucose) [Pectobacterium atrosepticum]; 1.39 µmol/min/mg (enzyme production in the presence of xylitol) [Escherichia coli]; 1.63 µmol/min/mg (crude extract) [Glutamicibacter nicotianae]; 1.69 µmol/min/mg (crude extract) [Escherichia coli]
pH optimum: 7.5 [Escherichia coli, Glutamicibacter nicotianae]; 8 [Pectobacterium atrosepticum]
Temperature optimum: 70 °C [Escherichia coli, Glutamicibacter nicotianae]; 75 °C [Pectobacterium atrosepticum]
pH stability: 7-8 (70°C for 1 h, 70-75% loss of activity at 80°C) [Escherichia coli, Glutamicibacter nicotianae, Pectobacterium atrosepticum]
Thermal stability: 70 °C (pH 7.5, 2 h) [Escherichia coli, Glutamicibacter nicotianae]; 70-80 °C (pH 7.8, 2 h, after following 2 h incubation at 80°C 37.6% loss of activity, 70-75% loss of activity at 80°C) [Pectobacterium atrosepticum]; 80 °C (2 h leads to 30.1% loss of activity) [Escherichia coli]; 80 °C (2 h leads to 30.5% loss of activity) [Glutamicibacter nicotianae]
Purification: PAGE and SDS-PAGE, identical electrophoretic mobility of intact and denatured enzyme compared with xylose isomerase from Arthrobacter nicotianae and Erwinia carotovora subsp. atroseptica [Escherichia coli]; PAGE and SDS-PAGE, identical electrophoretic mobility of intact and denatured enzyme compared with xylose isomerase from Escherichia coli and Erwinia carotovora subsp. atroseptica [Glutamicibacter nicotianae]; PAGE and SDS-PAGE, identical electrophoretic mobility of intact and denatured enzyme compared with xylose isomerase from from Arthrobacter nicotianae and Escherichia coli [Pectobacterium atrosepticum]
Names used: D-xylose: ketol-isomerase [Escherichia coli, Glutamicibacter nicotianae, Pectobacterium atrosepticum]; xylose isomerase [Escherichia coli, Glutamicibacter nicotianae, Pectobacterium atrosepticum]

Kawaguchi, H.; Vertes, A.A.; Okino, S.; Inui, M.; Yukawa, H. Engineering of a xylose metabolic pathway in Corynebacterium glutamicum (2006), Appl. Environ. Microbiol., 72, 3418-3428.
Organisms: Escherichia coli
Protein: source of genes encoding xylose isomerase (xylA) and xylulokinase (xylB)
Specific activity: measurement of the degradation of xylose and glucose; measurement of the production of organic acids; strains are cultivated under aerobic and anaerobic conditions; 0.18 µmol/min/mg (CRX1, grown on glucose, aerobic); 0.26 µmol/min/mg (CRX1, grown on xylose, aerobic); 0.27 µmol/min/mg (CRX2, grown on xylose, anaerobic, aerobic-phase culture Xyl); 0.29 µmol/min/mg (CRX2, grown on glucose, anaerobic, aerobic-phase culture Xyl); 0.3 µmol/min/mg (CRX2, grown on xylose, anaerobic, aerobic-phase culture Glc); 0.31 µmol/min/mg (CRX2, grown on glucose, anaerobic, aerobic-phase culture Glc); 0.35 µmol/min/mg (CRX2, grown on glucose, aerobic)
Variants: metabolic engineering of Corynebacterium glutamicum to broaden substrate utilization range
Cloning: Corynebacterium glutamicum is transformed with: xylose isomerase (xylA, Escherichia coli) and xylulokinase (xylB, Escherichia coli)-two recombinant strains of Corynebacterium glutamicum are obtained: CRX1 (xylA) and CRX2 (xylA/xylB)
Application: energy production (bioethanol)
Names used: xylose isomerase

Yanase, H.; Sato, D.; Yamamoto, K.; Matsuda, S.; Yamamoto, S.; Okamoto, K. Genetic engineering of Zymobacter palmae for production of ethanol from xylose (2007), Appl. Environ. Microbiol., 73, 2592-2599.
Organisms: Escherichia coli
Specific activity: measurement of ethanol production; measurement of the degradation of xylose, glucose and a xylose-glucose-mixture; 0.00001 µmol/min/mg (empty vector, carbon source: glucose); 0.00001 µmol/min/mg (empty vector, expression analysis); 0.00323 µmol/min/mg (Escherichia coli K-12, control, expression analysis); 0.00933 µmol/min/mg (Pgap-xylA/xylB-Pgap-tal/tktA, expression analysis); 0.00978 µmol/min/mg (Pgap-xylA/xylB-Peno-tal/tktA, expression analysis); 0.0455 µmol/min/mg (Pgap-xylA/xylB-Pgap-tal/tktA, carbon source: glucose); 0.0653 µmol/min/mg (Pgap-xylA/xylB-Pgap-tal/tktA, carbon source: xylose)
Cloning: Zymobacter palmae is transformed with: xylose isomerase (xylA, Escherichia coli), xylulokinase (xylB, Escherichia coli), transaldolase (tal, Escherichia coli), transketolase (tktA, Escherichia coli). Different promotors from Zymomonas mobilis ATCC 29191 are used: gap-dh (Pgap), enolase (Peno)
Application: energy production (genetic engineering of Zymobacter palmae in order to produce ethanol from xylose fermentation)
Names used: xylose isomerase

Meilleur, F.; Snell, E.H.; van der Woerd, M.J.; Judge, R.A.; Myles, D.A. A quasi-Laue neutron crystallographic study of D-xylose isomerase (2006), Eur. Biophys. J., 35, 601-609.
Organisms: Streptomyces rubiginosus
Crystal structure: neutron quasi-Laue diffraction, resolution: 2.2 A - clear visibility of deuterium atoms, clarification of critical residues at the active site and their protonation states
Purification: gel filtration with Sephacryl S-200 high resolution media, running buffer composed of 0.05 M sodium phosphate pH 7.7, 0.1 M sodium chloride and 0.02% azide - final purity of xylose isomerase: 96%
Names used: D-xylose isomerase; D-xylose ketol-isomerase

Snell, E.H.; van der Woerd, M.J.; Damon, M.; Judge, R.A.; Myles, D.A.; Meilleur, F. Optimizing crystal volume for neutron diffraction: D-xylose isomerase (2006), Eur. Biophys. J., 35, 621-632.
Organisms: Streptomyces rubiginosus
Crystal structure: neutron diffraction, largest crystals at 18°C, 95 mg/ml xylose isomerase, 16.9% ammonium sulfate, mathematical analysis to determine optimal conditions for crystallization
Purification: gel filtration over Sephacryl S200 - dialysis against 0.05 g/l MgSO4, purity control verified with capillary electrophoresis
Names used: D-xylose isomerase; glucose isomerase

Dmytruk, O.V.; Voronovsky, A.Y.; Abbas, C.A.; Dmytruk, K.V.; Ishchuk, O.P.; Sibirny, A.A. Overexpression of bacterial xylose isomerase and yeast host xylulokinase improves xylose alcoholic fermentation in the thermotolerant yeast Hansenula polymorpha (2008), FEMS Yeast Res., 8, 165-173.
Organisms: Escherichia coli, Escherichia coli DH5-alpha, no activity in Hansenula polymorpha, no activity in Hansenula polymorpha CBS4732s leu2-2
Protein: strain DH5alpha [Escherichia coli, Escherichia coli DH5-alpha]
Specific activity: measurement of xylose consumption and ethanol production [Escherichia coli]; modification of established spectrophotometrical activity assay [Escherichia coli]; no activity in: CBS 4732s leu2-2(control strain), DELTAxyl1, DELTAxyl1 DELTAxyl2-A, DELTAxyl1 DELTAxyl2-A DELTAxyl2-B [Escherichia coli]; 0.042 µmol/min/mg (+/-0.003, DELTAxyl1 DELTAxyl2-A(EcxylA) No. 1) [Escherichia coli]; 0.047 µmol/min/mg (+/-0.003, DELTAxyl1 DELTAxyl2-A(EcxylA) No. 2) [Escherichia coli]; 0.05 µmol/min/mg (+/-0.004, DELTAxyl1 DELTAxyl2-A(EcxylA) No. 4L/3) [Escherichia coli]; 0.151 µmol/min/mg (+/-0.009, DELTAxyl1 DELTAxyl2-A DELTAxyl2-B (EcxylA HpXYL3)) [Escherichia coli]; 0.152 µmol/min/mg (+/-0.009, DELTAxyl1 DELTAxyl2-A DELTAxyl2-B (EcxylA) No. 1) [Escherichia coli]; 0.188 µmol/min/mg (+/-0.010, DELTAxyl1 DELTAxyl2-A DELTAxyl2-B (EcxylA) No. 2) [Escherichia coli]; 0.209 µmol/min/mg (+/-0.011, Escherichia coli, control strain) [Escherichia coli]
Variants: DELTAxyl1 (deficient in xylose reductase) [Escherichia coli]; DELTAxyl1 DELTAxyl2-A (deficient in xylose reductase and xylitol dehydrogenase xyl2-A) [Escherichia coli]; DELTAxyl1 DELTAxyl2-A (EcxylA) No. 1 (deficient in xylose reductase and xylitol dehydrogenase xyl2-A, transformed with xylose isomerase xylA from Escherichia coli, strain 1) [Escherichia coli]; DELTAxyl1 DELTAxyl2-A (EcxylA) No. 2 (deficient in xylose reductase and xylitol dehydrogenase xyl2-A, transformed with xylose isomerase xylA from Escherichia coli, strain 2) [Escherichia coli]; DELTAxyl1 DELTAxyl2-A (EcxylA) No. 4L/3 (deficient in xylose reductase and xylitol dehydrogenase xyl2-A, transformed with xylose isomerase xylA from Escherichia coli, strain 4L/3) [Escherichia coli]; DELTAxyl1 DELTAxyl2-A DELTAxyl2-B (deficient in xylose reductase and xylitol dehydrogenases xyl2-A and xyl2-B) [Escherichia coli]; DELTAxyl1 DELTAxyl2-A DELTAxyl2-B (EcxylA HpXYL3) (deficient in xylose reductase and xylitol dehydrogenases xyl2-A and xyl2-B, transformed with xylose isomerase xylA from Escherichia coli and overexpressing endogenous xylulukinase xyl3) [Escherichia coli]; DELTAxyl1 DELTAxyl2-A DELTAxyl2-B (EcxylA) No. 1 (deficient in xylose reductase and xylitol dehydrogenases xyl2-A and xyl2-B, transformed with xylose isomerase xylA from Escherichia coli, strain 1) [Escherichia coli]; DELTAxyl1 DELTAxyl2-A DELTAxyl2-B (EcxylA) No. 2 (deficient in xylose reductase and xylitol dehydrogenases xyl2-A and xyl2-B, transformed with xylose isomerase xylA from Escherichia coli, strain 2) [Escherichia coli]; Hansenula polymorpha (yeast, strain CBS4732s leu2-2, deficient in beta-isopropyl malate dehydrogenase, deletions of genes encoding xylose reductase (xyl1) and xylitol dehydrogenases (xyl2-A and xyl2-B) - overexpression of xylA gene (Escherichia coli) and endogenous xyl3 gene) [Escherichia coli]; co-overexpression of xylose isomerase and endogenous xylulokinase in a Hansenula polymorpha strain lacking NAD(P)H-dependent xylose reductase and NAD-dependent xylitol dehydrogenases activities. Recombinant strain displays improved ethanol production during the fermentation of xylose [Escherichia coli]
Cloning: co-overexpression of genes encoding xylose isomerase (EcxylA, Escherichia coli) and xylulokinase (XYL3, Hansenula polymorpha), expression of both genes is driven by Hansenula polymorpha GAP-DH promoter [Escherichia coli]; expression in Hansenula polymorpha [Escherichia coli]
Application: energy production (genetic engineering of the yeast Hansenula polymorpha in order to increase ethanol production by D-xylose fermentation) [Escherichia coli]; synthesis (co-overexpression of xylose isomerase and endogenous xylulokinase in a Hansenula polymorpha strain lacking NAD(P)H-dependent xylose reductase and NAD-dependent xylitol dehydrogenases activities. Recombinant strain displays improved ethanol production during the fermentation of xylose) [Escherichia coli]
Names used: xylose isomerase [Escherichia coli, no activity in Hansenula polymorpha]